# Glycine regulon

Organism: Roseobacter sp. MED193
Source: RegPrecise 3
Regulator type: RNA regulatory element
Size: 3 genes in 2 operons
Method: comparative genomics reconstruction; positions are relative to the first gene's start codon

Regulated operons:
Operon dadA
  Element: CCAAGCTGTCACAGG... at -187 (score 55.4)
  dadA (MED193_00175): D-amino acid dehydrogenase small subunit (EC 1.4.99.1)
Operon gcvH-gcvP
  Element: CCCTGTGTATATGGG... at -348 (score 32.7); CACGAAAGACTCTGG... at -235 (score 42.2)
  gcvH (MED193_09370): Glycine cleavage system H protein
  gcvP (MED193_09365): Glycine dehydrogenase [decarboxylating] (glycine cleavage system P protein) (EC 1.4.4.2)

Biological process: Glycine metabolism
Effector: Glycine
Regulator family: RF00504
Regulog: Glycine - Rhodobacterales
